Klc1 (MGI:MGI:107978)
GO-CAM causal activity model. Organism: Mus musculus.

Annotated activities:
- Klc1 acts causally upstream of or within axo-dendritic transport (occurs in neuron; occurs in sciatic nerve) [mutant phenotype: PMID 11740561]
- Klc1 acts causally upstream of or within axo-dendritic transport [mutant phenotype: PMID 16301330]
- Klc1 acts causally upstream of or within axo-dendritic transport (occurs in neuron; occurs in corpus callosum) [mutant phenotype: PMID 11740561]
- Klc1 has protein binding; input Crocc [physical interaction: PMID 16018997]
Other statements:
- Klc1 (located in axon (part of sciatic nerve; part of neuron)) [direct assay: PMID 11740561]
- Klc1 (located in ciliary rootlet) [direct assay: PMID 16018997]
- Klc1 (located in cytoplasm) [direct assay: PMID 16018997]
- Klc1 (located in cytoplasmic vesicle (part of neuron; part of sciatic nerve)) [direct assay: PMID 11740561]
- Klc1 (located in membrane-bounded organelle) [direct assay: PMID 12805290]
- Klc1 (located in neuron projection) [direct assay: PMID 16301330]